Curated chemical-gene interactions, Comparative Toxicogenomics Database
Organism: Aedes aegypti

Interactions in context:
- the compound inhibits the reaction [Dopamine results in increased activity of DOP1 protein] (PMID 22292096)
- the compound inhibits the reaction [Dopamine results in increased activity of DOP1R2 protein] (PMID 22292096)
- the compound inhibits the reaction [[Dopamine results in increased activity of DOP1R2 protein] which results in increased abundance of Cyclic AMP] (PMID 22292096)

Compound: SCH 23390 (MeSH C534628)
